A pathway in Homo sapiens.

Interactions (the order is not curated; it follows the arrows of the diagram):
1. Dimethylnitrosamine leads to KE244: Protein alkylation
2. KE244: Protein alkylation leads to KE55: Cell injury/death
3. KE55: Cell injury/death -- [Apoptosis]
4. KE55: Cell injury/death -- [TNF alpha Signaline Pathway]
5. KE55: Cell injury/death -- [Apoptosis Modulation and Signaling]
6. KE55: Cell injury/death leads to KE134: Increased activation and recruitment of Kupffer Cells
7. KE55: Cell injury/death leads to KE265: Stellate cell activation
8. KE134: Increased activation and recruitment of Kupffer Cells leads to KE276: TGFbeta1 expression up regulation
9. KE276: TGFbeta1 expression up regulation -- [TGF-beta signaling pathway]
10. KE276: TGFbeta1 expression up regulation leads to KE265: Stellate cell activation
11. KE265: Stellate cell activation leads to KE68: Collagen accumulation
12. KE68: Collagen accumulation -- [Collagen biosynthesis and modifying enzymes]
13. KE68: Collagen accumulation leads to KE344: Liver Fibrosis
14. retinol leads to KE244: Protein alkylation
15. CCl4 leads to KE244: Protein alkylation
16. thioacetamide leads to KE244: Protein alkylation
17. allyl alcohol leads to KE244: Protein alkylation

Metabolites: thioacetamide (Wikidata Q416253), Dimethylnitrosamine (CHEBI:35807), allyl alcohol (CHEBI:16605), retinol (CHEBI:50211), CCl4 (CHEBI:27385)

Pathway name: Protein alkylation leading to liver fibrosis
Organism: Homo sapiens. WikiPathways WP3980.
Classified as: liver disease pathway; liver disease

Protein alkylation leading to liver fibrosis
This pathway is based on descriptive text of the adverse outcome pathway (AOP) on https://aopwiki.org/aops/38

Linked pathways: Collagen biosynthesis and modifying enzymes; Apoptosis Modulation and Signaling; TNF alpha Signaline Pathway; Apoptosis; TGF-beta signaling pathway
References:
- Horvat T et al. (2017) Adverse outcome pathway development from protein alkylation to liver fibrosis. Arch Toxicol. PMID 27542122